3-Oxo acid (cpd11926) in ModelSEED biochemistry

formula C3H2O3R, charge -1, mass 87.0; SMILES *C(=O)CC(=O)[O-]

Synonyms: 3-Keto acid; 3-Oxy acid; 3-Oxygen acid; 3-oxo monocarboxylic acid anions; 3-oxy acid; 3-oxygen acid; a 3-ketoacid; a 3-oxo acid

KEGG C01656; MetaCyc A-3-OXO-ACID, CPD-12642; ChEBI 35973

Formed in:
- H2O + 3-KETOACYL-COA <=> CoA + H+ + 3-Oxo acid (rxn23505, EC 3.1.2.-)
- H2O + 3-Oxoacyl-[acyl-carrier protein] <=> H+ + ACP + 3-Oxo acid (rxn42860)
Consumed in:
- Succinyl-CoA + 3-Oxo acid <=> Succinate + 3-Oxoacyl-CoA (rxn06039, EC 2.8.3.5)
- Succinyl-CoA + 3-Oxo acid <=> Succinate + 3-KETOACYL-COA (rxn17769, EC 2.8.3.5)
- H+ + 3-Oxo acid <=> CO2 + Methylketones (rxn23506, EC 4.1.1.-)